overview of telomerase rna component gene hterc transcriptional regulation
Signed pathway graph from BioCarta. Organism: Homo sapiens.

- RB1 activates or gives rise to (+) NF-Y; SP1; SP3
- SP3 represses transcription of (-) hTERC
- SP1 activates transcription of (+) hTERC
- NF-Y activates transcription of (+) hTERC

Genes (3): RB1, SP1, SP3